Glycan: (Gal)1 (GlcNAc)2 (LFuc)1 (Man)2
KEGG glycan G06444

Properties
- Mass: 1057
- Composition: (Gal)1 (GlcNAc)2 (LFuc)1 (Man)2

Cross-references
- CCSD
- GlyTouCan: G32715TG
- JCGGDB: JCGG-STR012477
